OR6C75 (olfactory receptor, family 6, subfamily C, member 75)
Signalling relations curated in SPIKE. Organism: Homo sapiens.

Member of: Olfactory receptors-F6 (family)